Target: SUSD3
Organism: Homo sapiens
Identifier: Q96L08
Protein name: Sushi domain-containing protein 3

Regulation collected from pathway and interaction resources:
1. CREB1 (Cyclic AMP-responsive element-binding protein 1) activates SUSD3 [SPIKE; PMID 20864035]

Intercellular roles and location: cell surface, intracellular, plasma membrane, plasma membrane transmembrane, transmembrane, transmembrane predicted